Ligand: TRAF2
Organism: Homo sapiens
Protein name: TNF receptor-associated factor 2

Receptors in cell-cell communication lists:
TNFSF4 (Tumor necrosis factor ligand superfamily member 4): listed by Baccin 2019 (via LIANA), OmniPath ligrecextra; most lists have ligand and receptor the other way round; PMID 9418902, 16713569
MAP4K2 (Mitogen-activated protein kinase kinase kinase kinase 2): listed by NicheNet v2
TNFRSF1B (Tumor necrosis factor receptor superfamily member 1B): listed by NicheNet v2
TNFSF9 (Tumor necrosis factor ligand superfamily member 9): listed by OmniPath ligrecextra; most lists have ligand and receptor the other way round; PMID 16713569, 9607925